Reaction: D-galactaro-1,4-lactone = D-galactaro-1,5-lactone
Mass and charge balanced.
Compounds:
- D-galactaro-1,4-lactone (MNXM145707; chebi:85317), C6H7O7, charge -1, SMILES O=C([O-])[C@@H](O)[C@@H]1OC(=O)[C@H](O)[C@H]1O
- D-galactaro-1,5-lactone (MNXM145762; chebi:83383), C6H7O7, charge -1, SMILES O=C([O-])[C@H]1OC(=O)[C@H](O)[C@@H](O)[C@H]1O

The same reaction in each source database:
- KEGG: D-Galactaro-1,5-lactone <=> D-Galactaro-1,4-lactone
- MetaCyc: D-galactaro-1,5-lactone => D-galactaro-1,4-lactone
- Rhea: D-galactaro-1,5-lactone = D-galactaro-1,4-lactone
- ModelSEED: 1,5-galactarolactone = 1,4-galactarolactone

Names: D-galactarolactone 4,5-acylmutase; D-galactarolactone isomerase
EC numbers: 5.4.1.4 (D-galactarolactone isomerase)
Source identifiers: KEGG R10846, MetaCyc RXN-15901, Rhea 45580, ModelSEED rxn41414
MetaNetX MNXR114161
